Left side:
- a 5'-end 5'-phospho-ribonucleoside-RNA: GENERIC:15179; reactive part 5'-end ribonucleotide residue (CHEBI:138282)
- 2 x S-adenosyl-L-methionine [S-adenosyl-L-methionine zwitterion]: CHEBI:59789; formula C15H23N6O5S, charge 1; SMILES C[S+](CC[C@H]([NH3+])C(=O)[O-])C[C@H]1O[C@@H](n2cnc3c(N)ncnc32)[C@H](O)[C@@H]1O
Right side:
- a 5'-end (5'-bismethylphospho)-ribonucleoside-RNA: GENERIC:15182; reactive part 5'-end bisphopshomethylribonucleoside residue (CHEBI:142777)
- 2 x S-adenosyl-L-homocysteine [S-adenosyl-L-homocysteine zwitterion]: CHEBI:57856; formula C14H20N6O5S, charge 0; SMILES Nc1ncnc2c1ncn2[C@@H]1O[C@H](CSCC[C@H]([NH3+])C(=O)[O-])[C@@H](O)[C@H]1O
Reaction SMILES (left to right): *O[C@H]1[C@@H](O)[C@H](*)O[C@@H]1COP(=O)([O-])[O-].C[S+](CC[C@H]([NH3+])C(=O)[O-])C[C@H]1O[C@@H](N2C=NC3=C2N=CN=C3N)[C@H](O)[C@@H]1O.C[S+](CC[C@H]([NH3+])C(=O)[O-])C[C@H]1O[C@@H](N2C=NC3=C2N=CN=C3N)[C@H](O)[C@@H]1O>>*O[C@H]1[C@@H](O)[C@H](*)O[C@@H]1COP(=O)(OC)OC.NC1=NC=NC2=C1N=CN2[C@@H]1O[C@H](CSCC[C@H]([NH3+])C(=O)[O-])[C@@H](O)[C@H]1O.NC1=NC=NC2=C1N=CN2[C@@H]1O[C@H](CSCC[C@H]([NH3+])C(=O)[O-])[C@@H](O)[C@H]1O
Status: approved, chemically balanced.

Enzymes curated in Swiss-Prot (7 proteins, 7 organisms):
- Bos taurus (Bovine): BCDIN3D, RNA 5'-monophosphate methyltransferase (Q29S19; by similarity)
- Danio rerio (Zebrafish) (Brachydanio rerio): bcdin3d, Pre-miRNA 5'-monophosphate methyltransferase (A8E7D2; by similarity)
- Homo sapiens (Human): BCDIN3D, RNA 5'-monophosphate methyltransferase (Q7Z5W3; curator inference; PMID:23063121)
- Mus musculus (Mouse): Bcdin3d, RNA 5'-monophosphate methyltransferase (Q91YP1; by similarity)
- Pongo abelii (Sumatran orangutan) (Pongo pygmaeus abelii): BCDIN3D, RNA 5'-monophosphate methyltransferase (Q5RFI3; by similarity)
- Rattus norvegicus (Rat): Bcdin3d, RNA 5'-monophosphate methyltransferase (D4ABH7; by similarity)
- Xenopus laevis (African clawed frog): bcdin3d, Pre-miRNA 5'-monophosphate methyltransferase (Q7T0L7; by similarity)

Literature: PMID:28119416, PMID:23063121, PMID:30127802

These participants make up RHEA:58640: a 5'-end 5'-phospho-ribonucleoside-RNA + 2 S-adenosyl-L-methionine = a 5'-end (5'-bismethylphospho)-ribonucleoside-RNA + 2 S-adenosyl-L-homocysteine
Comment: Multistep reaction: RHEA:58656 and RHEA:58660
